Reaction: (2R,3R)-dihydroquercetin (MNXM1370060) + NAD(P)H (MNXM162231) + O2 (MNXM735438) = NAD(P) (MNXM137) + 2,3-dihydrogossypetin (MNXM732592) + H2O (WATER)
Not balanced or not checked.
Compounds:
- (2R,3R)-dihydroquercetin (MNXM1370060; chebi:17948), C15H12O7, charge 0, SMILES O=C1C2=C(O)C=C(O)C=C2O[C@H](C2=CC=C(O)C(O)=C2)[C@H]1O
- NAD(P)H (MNXM162231; metacycM:NADH-P-OR-NOP), C21H26N7O14P2*, charge -2, SMILES [*]O[C@@H]1[C@H](O)[C@@H](COP(=O)([O-])OP(=O)([O-])OC[C@H]2O[C@@H](N3C=CCC(C(N)=O)=C3)[C@H](O)[C@@H]2O)O[C@H]1N1C=NC2=C1N=CN=C2N
- O2 (MNXM735438; chebi:15379), O2, charge 0, SMILES O=O
- NAD(P) (MNXM137; metacycM:NAD-P-OR-NOP), C21H25N7O14P2*, charge -1, SMILES [*]O[C@@H]1[C@H](O)[C@@H](COP(=O)([O-])OP(=O)([O-])OC[C@H]2O[C@@H]([N+]3=CC=CC(C(N)=O)=C3)[C@H](O)[C@@H]2O)O[C@H]1N1C=NC2=C(N)N=CN=C21
- 2,3-dihydrogossypetin (MNXM732592; metacycM:23-DIHYDROGOSSYPETIN), C15H12O8, charge 0, SMILES O=C1C2=C(OC(C3=CC=C(O)C(O)=C3)C1O)C(O)=C(O)C=C2O
- H2O (WATER; mnx:WATER), H2O, charge 0, SMILES [H]O[H]

The same reaction in each source database:
- MetaCyc: (+)-taxifolin + dioxygen + NAD(P)H + 2 H+ => 2,3-dihydrogossypetin + H2O + NAD(P)+

Names: taxifolin 8-monooxygenase
EC numbers: 1.14.13.19 (taxifolin 8-monooxygenase)
Source identifiers: MetaCyc TAXIFOLIN-8-MONOOXYGENASE-RXN
MetaNetX MNXR123900
